Reaction: L-glutamate (MNXM741173) + S-(4-hydroxy-nonenal-3-yl)-L-cysteinylglycine (MNXM97407) = 3-(glutathion-S-yl)-4-hydroxynonanal (MNXM97408) + H2O (WATER)
Mass and charge balanced.

The same reaction in each source database:
- MetaCyc: (glutathion-S-yl)-4-hydroxy-2-nonenal + H2O => S-(4-hydroxy-nonenal-3-yl)-L-cysteinylglycine + L-glutamate
- ModelSEED: H2O + 4-hydroxy-2-nonenal-glutathione conjugate = L-Glutamate + 4-hydroxy-2-nonenal-[Cys-Gly] conjugate

Names: RXN-13675.c; glutathione gamma-glutamate hydrolase; folate gamma-glutamyl hydrolase
EC numbers: 3.4.19.13 (glutathione gamma-glutamate hydrolase); 3.4.19.9 (folate gamma-glutamyl hydrolase)
Source identifiers: MetaCyc RXN-13675, ModelSEED rxn37745
MetaNetX MNXR118239
